Proteoglycans
Cricetinae, Comparative Toxicogenomics Database, MeSH D011509

Interactions in context:
- Proteoglycans deficiency inhibits the reaction [LIPC protein results in increased uptake of HDL cholesteryl ester] (PMID 12611911)
